Organism: Homo sapiens
Source: HumanCyc 17.1

Reactions in order:
1. isopentenyl diphosphate + (2E,6E)-farnesyl diphosphate => diphosphate + all-trans-geranyl-geranyl diphosphate (EC 2.5.1.29)
   enzyme: Farnesyltranstransferase, encoded by GGPS1; evidence: PMID 10101267, 10026212, 9741684. Note: Geranylgeranyl diphosphate synthase 1; involved in C20-prenylated protein synthesis. Summary: Geranylgeranyl diphosphate (GGPP) synthase (GGPS) catalyzes the synthesis of GGPP, an important molecule responsible for the C20-prenylation of protein and for the regulation of a nuclear hormone receptor.[supplied by OMIM] [PMID 11125071]
   enzyme: farnesyltranstransferase, encoded by GGPS1; evidence: experimental, PMID 16698791. Note: geranylgeranyl diphosphate synthase predominantly catalyzes the synthesis of geranylgeranyl diphosphate (GGPP) from (2E,6E)-farnesyl diphosphate and 3-methylbut-3-en-1-yl diphosphate, although it can utilize prenyl diphosphate or geranyl diphosphate as alternate allylic substrates. GGPP is an important molecule that is involved in post-translational modification for various proteins involved in cell signaling pathways, and the regulation of cell apoptosis [PMID 10026212, 18726356]. The HS07859 gene has been isolated and sequenced several times [PMID 9741684, 10026212, 10101267, 18726356]. The gene was expressed in E. coli, and the protein was initially reported to form a homooctameric complex of 280 kDa [PMID 10026212]. However, following purification and crystalization it was shown that the protein actually forms a propeller-bladed hexameric molecule, made of three homodimers [PMID 16698791]. The enzyme is inhibited by nitrogen-containing bisphosphonates (N-BPs) [PMID 18800762].

Genes (1): GGPS1

This is the pathway geranylgeranyldiphosphate biosynthesis

Identifier: PWY-5120
Synonyms: GGPP biosynthesis
Pathway class: Geranylgeranyl Diphosphate Biosynthesis
Evidence: computational, experimental

Summary:
geranylgeranyl diphosphate (also known as geranylgeranyl pyrophosphate, or GGPP) is a crucial compound involved in the biosynthesis of a variety of terpenes and terpenoids, including central compounds such as ubiquinones and menaquinones. In addition, GGPP is also used in posttranslational modifications of proteins (geranylgeranylation) which is important for membrane adhesion as well as the function of some proteins.
